Regulator: GPR52
Type: protein
Organism: Homo sapiens
Identifier: Q9Y2T5
Protein name: G protein-coupled receptor 52

Targets:
- GPR52 up-regulates the activity of GNA15 by binding. PMID 33886554, PMID 37742189
- GPR52 up-regulates the activity of GNAO1 by binding. PMID 37742189
- GPR52 up-regulates the activity of GNAS by binding. PMID 37742189, PMID 33886554